Relations of Homo sapiens SLC45A4 in Comparative Toxicogenomics Database, through Pathway Commons
Gene-to-gene relations here were derived automatically, often by joining two papers through a shared chemical. They need not mean that one gene acts on the other.

SLC45A4 catalyses a step that precedes the step catalysed by GPX1 [PMID 8428933, 15184668, 29058724]; GPX2 [PMID 8428933, 29058724]; GSTP1 [PMID 15231573, 29058724]; GSTZ1 [PMID 1846734, 29058724]; MPO [PMID 29058724, 34085520]; SOD1 [PMID 19243126, 29058724]; SOD2 [PMID 22429591, 29058724].
SLC45A4 changes the state of AKT1 [PMID 29058724, 30296409]; ALB [PMID 23246481, 29058724]; AMY1A [PMID 29058724, 32714076]; APP [PMID 22906069, 25211009, 29058724]; AS3MT [PMID 27721063, 29058724]; ATM [PMID 29058724, 30296409]; ATP7A [PMID 21242307, 29058724]; ATP7B [PMID 21242307, 29058724]; BECN1 [PMID 20525898, 29058724]; BID [PMID 15799720, 16157298, 16647178, 21431366, 29058724]; BRD4 [PMID 24759736, 29058724]; CASP3 [PMID 9989825, 10936186, 12672908, 14505808, 14753751, 15242773 and 34 more]; CASP7 [PMID 29058724, 34077701]; CASP9 [PMID 12626342, 15876423, 20878536, 25005833, 25108166, 29058724 and 3 more]; CAV1 [PMID 21705337, 25512378, 29058724]; CAVIN1 [PMID 21705337, 29058724]; CCL2 [PMID 18303122, 26766292, 29058724, 33491125]; CCL21 [PMID 29058724, 33491125]; CCL25 [PMID 29058724, 33491125]; CCL26 [PMID 29058724, 33491125]; CCL5 [PMID 21963154, 29058724]; CD59 [PMID 12361925, 17045307, 29058724]; CDH1 [PMID 18791180, 29058724]; CDH5 [PMID 24211779, 29058724]; CDKN1A [PMID 29058724, 29486183].
SLC45A4 changes the state of CEBPB [PMID 9378980, 29058724]; CLU [PMID 21242307, 29058724]; CTNNB1 [PMID 24211779, 29058724]; CXCL1 [PMID 29058724, 33491125]; CXCL5 [PMID 29058724, 33491125]; CXCL6 [PMID 29058724, 33491125]; CXCL8 [PMID 8969274, 15337792, 19706323, 20302854, 20457211, 24759736 and 3 more]; CYCS [PMID 20525898, 29058724]; DKK4 [PMID 29058724, 33491125]; EDN1 [PMID 14623829, 20021702, 29058724]; EIF4E [PMID 9545260, 29058724]; EIF4EBP1 [PMID 9545260, 29058724]; FGF2 [PMID 8849686, 29058724]; FGFR1 [PMID 8849686, 29058724]; FN1 [PMID 15086456, 29058724]; HMGB1 [PMID 17513788, 29058724]; HMOX1 [PMID 21552291, 29058724]; HPRT1 [PMID 7508562, 22539617, 29058724]; HSPA1A [PMID 17513788, 29058724]; ICAM1 [PMID 28214884, 29058724]; IKBKG [PMID 29058724, 30296409]; IL18 [PMID 18951874, 29058724]; IL1B [PMID 29058724, 29274434]; IL1R1 [PMID 16354686, 29058724]; IL22 [PMID 29058724, 33491125].
SLC45A4 changes the state of IL6 [PMID 9378980, 10022265, 19457452, 19706323, 24759736, 26372664 and 4 more]; IL6ST [PMID 29058724, 33491125]; KEAP1 [PMID 25742418, 29058724]; LHB [PMID 29058724, 33491125]; MAP2K7 [PMID 28939911, 29058724]; MAP3K5 [PMID 28939911, 29058724]; MDM2 [PMID 21552291, 29058724]; MIF [PMID 29058724, 33491125]; MMP2 [PMID 15531749, 29058724]; MMP9 [PMID 15531749, 29058724]; MTOR [PMID 29058724, 30296409]; MYD88 [PMID 16354686, 29058724]; NFE2L2 [PMID 24866057, 29058724, 29486183]; NFKB1 [PMID 9378980, 9973483, 10022265, 11961005, 29058724]; NFKBIA [PMID 21347231, 29058724]; NOS3 [PMID 19105596, 29058724]; NOTCH1 [PMID 25108166, 29058724]; PARP1 [PMID 14505808, 15228596, 15876423, 18977016, 19557877, 19815691 and 12 more]; PIK3C3 [PMID 20525898, 29058724]; PTK2 [PMID 11181820, 11329530, 12177198, 12472888, 12642403, 14505808 and 49 more]; RELA [PMID 9378980, 9973483, 10022265, 11961005, 24759736, 29058724]; SELE [PMID 28214884, 29058724]; SIRT1 [PMID 25512378, 29058724]; SOD1 [PMID 15096637, 15620721, 29058724, 31162603]; SP1 [PMID 19105596, 29058724].
SLC45A4 changes the state of SPP1 [PMID 29058724, 33491125]; SREBF2 [PMID 18032389, 29058724]; TNF [PMID 7539275, 11726202, 19926933, 23691207, 26766292, 29058724 and 1 more]; TNFRSF1A [PMID 15550384, 29058724, 33491125]; TNFSF13B [PMID 29058724, 33491125]; TP53 [PMID 15242773, 21552291, 29058724]; TRAF6 [PMID 16354686, 29058724]; VCAM1 [PMID 28214884, 29058724]; VDAC1 [PMID 20937774, 28343033, 29058724]; VDAC2 [PMID 29058724, 29229420]; VEGFA [PMID 19910455, 29058724]; XBP1 [PMID 23885834, 29058724].
SLC45A4 controls consumption of menadione [PMID 29058724].
SLC45A4 controls production of hydrogen peroxide [PMID 29058724].
SLC45A4 has its expression controlled by TGFB1 [PMID 30165855].
SLC45A4 has its state changed by ABCC1 [PMID 12018890, 23052202, 26598702]; AQP9 [PMID 15336539, 16968895, 19100828, 23563754, 25953102, 26598702]; CSF3 [PMID 22940758, 26598702]; SLC2A1 [PMID 17064664, 26598702].
SLC45A4 is affected by 17beta-estradiol [PMID 30165855]; 4,4'-sulfonyldiphenol [PMID 31601247]; Arsenic [PMID 25304211]; Arsenic Trioxide [PMID 26598702]; CGP 52608 [PMID 28238834]; FR900359 [PMID 37730182]; N(alpha)-methyl-L-tryptophan [PMID 31054353]; aflatoxin B1 [PMID 27153756, 30157460]; benzo[a]pyrene [PMID 21569818, 22178795, 22228805, 27901495]; bisphenol A [PMID 31601247]; butanal [PMID 26079696]; cisplatin [PMID 27392435]; cyclosporin A [PMID 27989131]; folic acid [PMID 21867686, 25629700]; iron dichloride [PMID 35984750]; ozone [PMID 35430440]; paracetamol [PMID 25458485]; sodium arsenite [PMID 25879800, 29301061]; trichostatin A [PMID 28542535]; valproic acid [PMID 23179753].
SLC45A4 is in a complex with RORA.